Organism: Homo sapiens (Human)

Sub-pathway: N-acetylputrescine from putrescine
Step 1 of 1: Diamine acetyltransferase 1, gene SAT1, UniProt P21673, EC 2.3.1.57
  an alkane-alpha,omega-diamine + acetyl-CoA => an N-acetylalkane-alpha,omega-diamine + CoA + H(+) [RHEA:11116] PMID:15283699, PMID:16455797, PMID:17516632
  spermidine + acetyl-CoA => N(1)-acetylspermidine + CoA + H(+) [RHEA:28150] PMID:15283699, PMID:17516632
  spermine + acetyl-CoA => N(1)-acetylspermine + CoA + H(+) [RHEA:33099] PMID:15283699, PMID:17516632
  Location: Cytoplasm, cytosol
  Evidence for the pathway: experimental (PMID:16455797, PMID:17516632)

Pathway: putrescine degradation (amine and polyamine degradation) in Homo sapiens (Human).
